Organism: Mus musculus

Ligands in cell-cell communication lists:
1. Ccl5 (C-C motif chemokine 5): listed by Baccin 2020, Cain 2020, CellTalkDB, ConnectomeDB2025, LIANA mouse consensus, NicheNet v1, Skelly 2018; inferred from the human pair; Chemokine; secreted ligand; curators' verdict: not expressed; PMID 29772059, 17001303

Receptor: Gpr75
Protein name: Probable G protein-coupled receptor 75